Automatic matches of the figure's words to Homo sapiens gene names (unchecked): IFNAR2, IRF7, IRF1, AKT3, TRIM22

Caption: Schematic diagram of the roles of ncRNAs in host response to PRRSV infection. PRRSV infection affects the expression of ncRNAs in host cells. (a) These miRNAs inhibit PRRSV replication by directly targeting the viral genome or viral proteins; (b) these ncRNAs promote PRRSV replication by targeting antiviral host factors or the immune signalling pathways. JAK1: janus kinase 1; IFNAR2: interferon alpha and beta receptor subunit 2; HSP60: heat shock protein 60; IRF1/7: interferon regulatory factor 1/7; TRIM22: tripartite motif-containing (TRIM) 22; HO-1: haem oxygenase-1
Paper: Host combats porcine reproductive and respiratory syndrome virus infection at non-coding RNAs level. Zhi Qin, et al. Virulence. 2024 Oct 15;15(1). PMC11492689, F2
Pathway figure: Roles of ncRNAs in host response to PRRSV infection
